Ptbp3 (MGI:MGI:1923334)
Organism: Mus musculus
Type: Gene Ontology causal activity model

Annotated activities:
- Ptbp3 acts causally upstream of or within negative regulation of mRNA splicing, via spliceosome [mutant phenotype: PMID 23636947]